# mTORC1 complex (MLST8, MTOR, RAPTOR)

Organism: Homo sapiens
Source: CORUM
Cell line: HEK293 cells; HeLa cells
Purification: coimmunoprecipitation; far western blotting; fluorescence technology
Reference: PMID 15467718

mTORC1 and mTORC2 constitute a primordial signalling network conserved in eukaryotic evolution to control the fundamental process of cell growth.

Subunits (3):
- MTOR (mechanistic target of rapamycin kinase): Serine/threonine-protein kinase mTOR
- MLST8 (MTOR associated protein MLST8): Target of rapamycin complex subunit LST8
- RPTOR (regulatory associated protein of MTOR complex 1): Regulatory-associated protein of mTOR

Functions: cell morphogenesis; negative regulation of autophagy; cell growth; cellular homeostasis; cellular response to stress; regulation of protein serine/threonine kinase activity
